LPS lipid A biosynthesis in Clostridium botulinum (strain Kyoto / Type A2)

Class: Bacterial outer membrane biogenesis

Member: Bifunctional protein GlmU, gene glmU (CLM_4037), UniProt C1FNF1, EC 2.7.7.23, 2.3.1.157
  alpha-D-glucosamine 1-phosphate + acetyl-CoA = N-acetyl-alpha-D-glucosamine 1-phosphate + CoA + H(+) [RHEA:13725]
  N-acetyl-alpha-D-glucosamine 1-phosphate + UTP + H(+) = UDP-N-acetyl-alpha-D-glucosamine + diphosphate [RHEA:13509]
  Cofactors: Mg(2+)
  Location: Cytoplasm
  Function: Catalyzes the last two sequential reactions in the de novo biosynthetic pathway for UDP-N-acetylglucosamine (UDP-GlcNAc). The C-terminal domain catalyzes the transfer of acetyl group from acetyl coenzyme A to glucosamine-1-phosphate (GlcN-1-P) to produce N-acetylglucosamine-1-phosphate (GlcNAc-1-P), which is converted into UDP-GlcNAc by the transfer of uridine 5-monophosphate (from uridine 5-triphosphate), a reaction catalyzed by the N-terminal domain.
  Evidence for the pathway: by sequence model
